Ttpa (MGI:MGI:1354168)
Organism: Mus musculus
Type: Gene Ontology causal activity model

Annotated activities:
- Ttpa acts causally upstream of or within vitamin E metabolic process [mutant phenotype: PMID 11076932]
- Ttpa acts causally upstream of or within placenta development [mutant phenotype: PMID 11076932]
- Ttpa acts causally upstream of or within positive regulation of amyloid-beta clearance (input Ide) [mutant phenotype: PMID 26637123]
- Ttpa acts causally upstream of or within embryonic placenta development [mutant phenotype: PMID 16014812]
- Ttpa has vitamin E binding [author statement supported by traceable reference: PMID 11076932]
Other statements:
- Ttpa (located in cytoplasm) [author statement supported by traceable reference: PMID 11095717]